# BMPR1B (bone morphogenetic protein receptor type 1B)

Organism: Homo sapiens
Source: iPTMnet

Substrates (phosphorylation sites) (2):
- SMAD1 (SMAD family member 1): S462 (SIGNOR); S463 (SIGNOR); S465 (SIGNOR); PMID 9335504
- STAMBP (STAM binding protein): S243 (HPRD); S245 (HPRD); S247 (HPRD); S2 (HPRD); S48 (HPRD); PMID 11483516
